Pathway figure: A model of the C-signal transduction pathway
Paper: Enhancer-binding proteins with a forkhead-associated domain and the σ54 regulon in Myxococcus xanthus fruiting body development. Lars Jelsbak, et al. Proc Natl Acad Sci U S A. 2005 Feb 22;102(8):3010-3015. PMC549468, F7

Caption: A model of the C-signal transduction pathway. C-signaling increases csgA transcription directly or indirectly by means of the proteins of the act operon. A-signal is required for developmental accumulation of the FruA response regulator. Downstream of the act pathway, C-signaling induces phosphorylation of FruA (red lines). Rippling, aggregation, sporulation, and C-signal-dependent gene expression are induced by increasing levels of FruA-P. Different levels are represented by the degree of shading of the open vertical bar. Expression of reporter genes is induced by the corresponding levels of FruA-P. The proposed site of action of Mx4885 is indicated by red lines, which are downstream of the act feedback loop and downstream of FruA accumulation but upstream of FruA-P.
